Relations of Homo sapiens PDE3B in KEGG, through Pathway Commons
Pathway Commons derived these pairs by rule from the database's reactions. Any PMIDs belong to those reactions, and may not test the pair.

PDE3B catalyses a step that precedes the step catalysed by ACSL4; ACSM5; ACSS2; ADPGK; ASNS; ASS1; CARNS1; FBP1; HLCS; LIPT1; NADSYN1; PPCS; SEPHS1; SLC27A5.